Organism: Thermobifida fusca (strain YX)

Sub-pathway: 5-aminolevulinate from L-glutamyl-tRNA(Glu)
Step 1 of 2: Glutamyl-tRNA reductase, gene hemA (Tfu_2733), UniProt Q47LA6, EC 1.2.1.70
  (S)-4-amino-5-oxopentanoate + tRNA(Glu) + NADP(+) = L-glutamyl-tRNA(Glu) + NADPH + H(+) [RHEA:12344]
  Evidence for the pathway: by sequence model
Step 2 of 2: Glutamate-1-semialdehyde 2,1-aminomutase, gene hemL (Tfu_2726), UniProt Q47LB3, EC 5.4.3.8
  (S)-4-amino-5-oxopentanoate = 5-aminolevulinate [RHEA:14265]
  Cofactors: pyridoxal 5'-phosphate
  Location: Cytoplasm
  Evidence for the pathway: by sequence model

Sub-pathway: coproporphyrinogen-III from 5-aminolevulinate
Step 2 of 4: Porphobilinogen deaminase, gene hemC (Tfu_2732), UniProt Q47LA7, EC 2.5.1.61
  4 porphobilinogen + H2O = hydroxymethylbilane + 4 NH4(+) [RHEA:13185]
  Cofactors: dipyrromethane
  Evidence for the pathway: by sequence model
Step 4 of 4: Uroporphyrinogen decarboxylase, gene hemE (Tfu_1899), UniProt Q47NN7, EC 4.1.1.37
  uroporphyrinogen III + 4 H(+) = coproporphyrinogen III + 4 CO2 [RHEA:19865]
  Location: Cytoplasm
  Function: Catalyzes the decarboxylation of four acetate groups of uroporphyrinogen-III to yield coproporphyrinogen-III.
  Evidence for the pathway: by sequence model

Pathway: protoporphyrin-IX biosynthesis (porphyrin-containing compound metabolism) in Thermobifida fusca (strain YX).
